Pathway figure: Differential signaling pathway of EP4
Paper: Prostaglandin E Receptor Subtype 4 Signaling in the Heart: Role in Ischemia/Reperfusion Injury and Cardiac Hypertrophy. Lei Pang, et al. J Diabetes Res. 2016;2016:1324347. PMC4846751, F1

Caption: Differential signaling pathway of EP4. In response to PGE2, activation of EP4 stimulates stimulatory Gα protein (Gsα)/cyclic adenosine monophosphate (cAMP)/protein kinase A (PKA)/cAMP response element binding protein (CREB) pathway or Gsα/cAMP/exchange protein directly activated by cAMP (Epac) pathway. EP4 is also coupled to inhibitory Gα protein (Giα), which inhibits the cAMP/PKA/CREB pathway. Furthermore, EP4 activates phosphatidylinositol 3-kinase (PI3K) through activation of Giα. Activation of PI3K not only stimulates the protein kinase B (PKB)/CREB pathway but also induces the expression of early growth response factor 1 (EGR-1) through extracellular signal-regulated kinase signaling. Prostaglandin E receptor 4-associated protein (EPRAP) can inhibit phosphorylation of p105 and further suppress the activation of nuclear factor kappa B (NFκB). AC = adenylyl cyclase; ATP = adenosine triphosphate; GDP = guanosine diphosphate; GTP = guanosine triphosphate.
